Ly6a: innate immunity interactions
Curated in InnateDB. Organism: Mus musculus.

- Stat4 interacts with Ly6a (transcriptional regulation; Ly6a dna). chromatin immunoprecipitation array, CD4-positive helper T cell, PMID 19710469